Pathway figure: Anaerobic fermentation of glycerol as a platform for the production of fuels and reduced chemicals
Paper: Fermentative Utilization of Glycerol by Escherichia coli and Its Implications for the Production of Fuels and Chemicals . Abhishek Murarka, et al. Appl Environ Microbiol. 2008 Feb;74(4):1124-1135. PMC2258577, F9

Caption: Anaerobic fermentation of glycerol as a platform for the production of fuels and reduced chemicals. Synthesis of these products from glycerol is a redox-balanced or redox-consuming process. The synthesis of ethanol or butanol along with either CO2-H2 or formate would generate ATP. Engineering the remaining pathways would involve their transformation to either ATP-generating (succinate and propionate) or ATP-neutral (1,2-PDO and isopropanolamine) pathways. The maximum theoretical yield in each case is higher than that possible from the use of common sugars such as glucose or xylose. The butanol pathway is not native in E. coli. Abbreviations: AcCoA, acetyl-CoA; DHAP, dihydroxyacetone phosphate; PEP, phosphoenolpyruvate; PYR, pyruvate; and 1,2-PDO, 1,2-propanediol.
